Reaction: 2 a reduced ferredoxin [iron-sulfur] cluster + 2 H(+) + 1,2-di-(9Z,12Z-octadecadienoyl)-3-beta-D-galactosyl-sn-glycerol + O2 = 2 an oxidized ferredoxin [iron-sulfur] cluster + 1-18:2-2-18:3-monogalactosyldiacylglycerol + 2 H2O
Mass and charge balanced.
Compounds:
- a reduced ferredoxin [iron-sulfur] cluster (MNXM169; metacycM:Reduced-ferredoxins), Fe2S2*8, charge 1, SMILES [*][*][Fe+2]1([*][*])[S-2][Fe+3]([*][*])([*][*])[S-2]1
- H(+) (MNXM1; mnx:PROTON), H, charge 1, SMILES [H+]
- 1,2-di-(9Z,12Z-octadecadienoyl)-3-beta-D-galactosyl-sn-glycerol (MNXM62077; chebi:90506), C45H78O10, charge 0, SMILES CCCCC/C=C\C/C=C\CCCCCCCC(=O)OC[C@H](CO[C@@H]1O[C@H](CO)[C@H](O)[C@H](O)[C@H]1O)OC(=O)CCCCCCC/C=C\C/C=C\CCCCC
- O2 (MNXM735438; chebi:15379), O2, charge 0, SMILES O=O
- an oxidized ferredoxin [iron-sulfur] cluster (MNXM178; metacycM:Oxidized-ferredoxins), Fe2S2*8, charge 2, SMILES [*][*][Fe+3]1([*][*])[S-2][Fe+3]([*][*])([*][*])[S-2]1
- 1-18:2-2-18:3-monogalactosyldiacylglycerol (MNXM734134; metacycM:CPD-8166), C45H76O10, charge 0, SMILES CC/C=C\C/C=C\C/C=C/CCCCCCCC(=O)O[C@H](COC(=O)CCCCCCC/C=C\C/C=C\CCCCC)CO[C@@H]1O[C@H](CO)[C@H](O)[C@H](O)[C@H]1O
- H2O (WATER; mnx:WATER), H2O, charge 0, SMILES [H]O[H]

The same reaction in each source database:
- MetaCyc: 1-18:2-2-18:2-monogalactosyldiacylglycerol + dioxygen + 2 a reduced ferredoxin [iron-sulfur] cluster + 2 H+ => 1-18:2-2-18:3-monogalactosyldiacylglycerol + 2 H2O + 2 an oxidized ferredoxin [iron-sulfur] cluster

Names: sn-2 acyl-lipid omega-3 desaturase (ferredoxin)
EC numbers: 1.14.19.35 (sn-2 acyl-lipid omega-3 desaturase (ferredoxin))
Source identifiers: MetaCyc RXN-8367
MetaNetX MNXR122291
